Pathway figure: Schematic diagram showing the influence of fluoxetine on NCAM140 homophilic interaction-induced activation of Ras-MAPK pathway
Paper: Fluoxetine Increases the Expression of NCAM140 and pCREB in Rat C6 Glioma Cells. Mi Ran Choi, et al. Psychiatry Investig. 2012 Jun;9(2):180-186. PMC3372567, F5
Candidate Homo sapiens genes, from OCR of the figure and alias matching: ATF2, MAPK3, CREB3, CREB1, MAPK8, CREB5, CREM, NRAS, KRAS, ARAF, MAPK1, MAPK14, RAF1, MAPK11, CREB3L1, HRAS, CREB3L4, MAPK13, CREB3L3, BRAF, MAPK10, MAPK12, CREB3L2, MAPK9, ATF1

Caption: Schematic diagram showing the influence of fluoxetine on NCAM140 homophilic interaction-induced activation of Ras-MAPK pathway. This pathway is described based on the summarized western blot data and previous studies,,, mentioned in the text. MAPK: mitogen-activated protein kinase, CREB: cAMP response element-binding.
